MNXR105487: ATP-binding Cassette (ABC)

Reaction: hexadecanoate (MNXM108) [side 1] + H(+) (MNXM1) [side 2] + ADP (MNXM40333) [side 2] + phosphate (MNXM9) [side 2] = hexadecanoate (MNXM108) [side 2] + ATP (MNXM3) [side 2] + H2O (WATER) [side 2]
Mass and charge balanced. Transport between compartments.
Compounds:
- hexadecanoate (MNXM108; chebi:7896), C16H31O2, charge -1, SMILES CCCCCCCCCCCCCCCC(=O)[O-]
- H(+) (MNXM1; mnx:PROTON), H, charge 1, SMILES [H+]
- ADP (MNXM40333; chebi:456216), C10H12N5O10P2, charge -3, SMILES NC1=NC=NC2=C1N=CN2[C@@H]1O[C@H](COP(=O)([O-])OP(=O)([O-])[O-])[C@@H](O)[C@H]1O
- phosphate (MNXM9; chebi:43474), HO4P, charge -2, SMILES [H]OP(=O)([O-])[O-]
- ATP (MNXM3; chebi:30616), C10H12N5O13P3, charge -4, SMILES NC1=NC=NC2=C1N=CN2[C@@H]1O[C@H](COP(=O)([O-])OP(=O)([O-])OP(=O)([O-])[O-])[C@@H](O)[C@H]1O
- H2O (WATER; mnx:WATER), H2O, charge 0, SMILES [H]O[H]
EC numbers: 3.A.1.203.3; 3.A.1.211.1

The same reaction in each source database:
- BiGG r1515 (ATP-binding Cassette (ABC)): ADP C10H12N5O10P2 [cytosol] + H+ [cytosol] + Phosphate [cytosol] + Hexadecanoate (n-C16:0) [extracellular] = ATP C10H12N5O13P3 [cytosol] + H2O H2O [cytosol] + Hexadecanoate (n-C16:0) [cytosol]
- BiGG r2498 (ATP-binding Cassette (ABC)): ADP C10H12N5O10P2 [cytosol] + H+ [cytosol] + Phosphate [cytosol] + Hexadecanoate (n-C16:0) [peroxisome] = ATP C10H12N5O13P3 [cytosol] + H2O H2O [cytosol] + Hexadecanoate (n-C16:0) [cytosol]
- VMH r1515: Water [cytosol] + ATP [cytosol] + Hexadecanoate (n-C16:0) [cytosol] => h [cytosol] + ADP [cytosol] + hydrogenphosphate [cytosol] + Hexadecanoate (n-C16:0) [extracellular]
- VMH r2498: Water [cytosol] + ATP [cytosol] + Hexadecanoate (n-C16:0) [cytosol] => h [cytosol] + ADP [cytosol] + hydrogenphosphate [cytosol] + Hexadecanoate (n-C16:0) [peroxisome]
